A glycan

Properties
- Mass: 1854.7 (Cer)
- Composition: (Gal)2 (GalNAc)1 (Glc)1 (Neu5Ac)2 (Neu9Ac)2 (Cer)1

Name of this glycan: (Gal)2 (GalNAc)1 (Glc)1 (Neu5Ac)2 (Neu9Ac)2 (Cer)1
KEGG glycan G03811

Cross-references
- CCSD
- GlyTouCan: G53446FI
- JCGGDB: JCGG-STR002336
